Organism: Mus musculus

Ligands in cell-cell communication lists:
1. Pdcd1 (Programmed cell death protein 1): listed by ConnectomeDB2025; most lists have ligand and receptor the other way round; inferred from the human pair; PMID 12893276
2. Rgmb (Repulsive guidance molecule B): listed by ConnectomeDB2025; PMID 24752301

Receptor: Pdcd1lg2
Protein name: Programmed cell death 1 ligand 2